A compound

## Properties
Formula: C10H20NO4
Exact mass: 218.1392
Mol weight: 218.27

## Classification
Drug groups > Neuropsychiatric agent > DG01490  Muscarinic cholinergic receptor agonist > DG01291  this compound

The compound described above: Aclatonium
KEGG compound C20131

## Comment
Drug group: DG01291

## Cross-references
CAS: 55077-25-3
PubChem: 135626591
